# Gprk1, G protein-coupled receptor kinase 1 (Drosophila melanogaster)

Lipid-related gene in the LIPID MAPS Proteome Database (LMP008941). Gene ID 3355013. UniProt P32865.

Synonyms: CG40129; CT4320; Dmel\CG40129; Gprk-1; gprk1; GPRK1; RK; Rok
Map Location: 41B3-41C2
Similarity: Belongs to the protein kinase superfamily. AGC Ser/Thr protein kinase family. GPRK subfamily.
Similarity: Contains 1 RGS domain.
Similarity: Contains AGC-kinase C-terminal domain.
Similarity: Contains PH domain.
GO function: ATP binding (IEA)
GO process: signal transduction (IEA); termination of G-protein coupled receptor signaling pathway (IEA)
GO component: FG-protein coupled receptor kinase activity (IEA); Frhodopsin kinase activity (IEA)
Domains: AGC-kinase, C-terminal; GPCR kinase; Pleckstrin homology domain; Pleckstrin homology-like domain; Protein kinase domain; Protein kinase, ATP binding site; Protein kinase-like domain; Regulat_G_prot_signal_superfam; Serine/threonine-protein kinase, active site; Serine/threonine/dual specificity protein kinase, catalytic domain